Pathway figure: Molecular and biophysical characterization of the human blood-nerve barrier: Current concepts
Paper: The molecular and biophysical characterization of the human blood-nerve barrier: Current concepts. Eroboghene E. Ubogu. J Vasc Res. ;50(4):289-303. PMC4030640, F2
Candidate Homo sapiens genes, from OCR of the figure and alias matching: GDNF, GFRA1, RET, CTNNB1, CDH5
Candidate Mus musculus genes, from OCR of the figure and alias matching: Gdnf, Gfra1, Ret, Ctnnb1, Cdh5

Caption: This figure illustrates the known AJ and TJ proteins expressed by the human BNB in vitro, and their accessory or regulatory proteins and their membrane localization guided by knowledge of other restrictive barrier forming endothelial cells. There is immunocytochemistry evidence for ZO-1, ZO-2, claudin-5, occludin and VE-Cadherin expression at intercellular contact sites, without direct evidence for claudin-12 and claudin-19. pHEndEC β-catenin expression has been demonstrated by PCR and western blot. GFRα1, the receptor for GDNF, complexed with RET, is expressed by pHEndECs, and mediates recovery of restrictive barrier characteristics at the human BNB in vitro following serum withdrawal, dependent on RET-tyrosine kinase mediated signaling. There is preliminary evidence that the Ras-MAPK signaling pathway acts downstream of RET, with the net effect being cytoskeletal reorganization of F-actin filaments, with relocation towards the cytoplasmic membrane and intercellular contact sites, providing the scaffold for more continuous AJ and TJ and fewer intercellular clefts. Cyclic adenosine monophosphate (cAMP), acting via protein kinase A (PKA) has been shown to play a minor role in this process, independent of GDNF, with a mild additive effect observed when multiple mitogens are administered to induce pHEndEC recovery from diffuse endothelial injury. Schwann cells and pericytes are potential cellular sources for GDNF in peripheral nerves.
